Pathway figure: Luteolin, a flavonoid with potentials for cancer prevention and therapy
Paper: Luteolin, a flavonoid with potentials for cancer prevention and therapy. Yong Lin, et al. Curr Cancer Drug Targets. ;8(7):634-646. PMC2615542, F2
Automatic matches of the figure's words to Homo sapiens gene names (unchecked): FADD, BID, RELA, BAX, XIAP

Caption: The extrinsic apoptosis pathway is mediated by death receptors, resulting in sequential activation of initiator caspase 8 and executor caspases 3 and 7. The intrinsic apoptosis pathway is initiated by lose of mitochondrial potential, which leads to release of cytochrome c. Cytochrome c binds to APAF-1 and procaspase 9, resulting in activation of initiator caspase 9 and downstream executor caspases. Cleavage of Bid by caspase 8 establishes a crosstalk between the extrinsic and intrinsic apoptosis pathways. Luteolin triggers apoptotic cell death through potentiation of both apoptosis pathways and suppression of cell survival pathways. The points targeted by luteolin in the apoptosis pathways are highlighted with numbers in filled circles.
